Pathway in MAS and differentially expressed genes: as shown in Figure, IGSF4, PTPRC (CD45) and CD3D belong to a family of cell surface adhesion molecules
Hypermethylation of IGSF4 gene for noninvasive prenatal diagnosis of thalassemia. Tian Gao, et al. Med Sci Monit. 2012;18(1):BR33-BR40. PMC3560666, F7

Pathway in MAS and differentially expressed genes: as shown in Figure, IGSF4, PTPRC (CD45) and CD3D belong to a family of cell surface adhesion molecules. The IGSF4 was down-regulated and CD45 and CD3D were up-regulated. In addition, the CD45 of hematopoietic cell lineage, CD3D (cAMP protein kinase inhibitor) and CSF2 belong to members of T cell receptor signaling pathway.

Candidate Homo sapiens genes, from OCR of the figure and alias matching: ELL, CD24, BIRC3, AZU1, CSF2, CSF1, MPO, CD3D, PTPRC, HBD, TPO, CBLC, ANXA1, ANPEP, IL1B, CD226, BIRC6, PROK2, BCL2L1, CSK
Candidate Mus musculus genes, from OCR of the figure and alias matching: Ell, El1, Birc3, hs, Csf2, Csf1, Mpo, Cd3d, Ptprc, Tpo, Cblc, Anxa1, Anpep, Il1b, Cd226, Birc6, Prok2, Bcl2l1, Csk
